Trim71: innate immunity interactions
Curated in InnateDB. Organism: Mus musculus.

- Eed physically associates with Trim71 (physical association). coimmunoprecipitation, stem cell, embryo, PMID 24457600